MNXR144853: Mannose-inositol phosphorylceramide, ceramide-1 (24C) phospholipase C

Reaction: 100 mannosylinositol-1-phosphate (MNXM61129) + 100 N-tetracosanoylsphinganine (MNXM64020) = mannose-inositol phosphorylceramide, ceramide-1 (24C), yeast-specific (MNXM8858) + 100 H2O (WATER)
Not balanced or not checked.
Compounds:
- mannosylinositol-1-phosphate (MNXM61129; chebi:139147), C12H21O14P, charge -2, SMILES O=P([O-])([O-])O[C@@H]1[C@H](O)[C@H](O)[C@@H](O)[C@H](O)[C@H]1OC1O[C@H](CO)[C@@H](O)[C@H](O)[C@@H]1O
- N-tetracosanoylsphinganine (MNXM64020; chebi:52961), C42H85NO3, charge 0, SMILES CCCCCCCCCCCCCCCCCCCCCCCC(=O)N[C@@H](CO)[C@H](O)CCCCCCCCCCCCCCC
- mannose-inositol phosphorylceramide, ceramide-1 (24C), yeast-specific (MNXM8858; seedM:cpd15259)
- H2O (WATER; mnx:WATER), H2O, charge 0, SMILES [H]O[H]

The same reaction in each source database:
- ModelSEED rxn13353 (Mannose-inositol phosphorylceramide, ceramide-1 (24C) phospholipase C; MIPC124PLC_SC): H2O + 0.01 mannose-inositol phosphorylceramide, ceramide-1 (24C), yeast-specific = H+ + Ceramide-1 Sphinganine:n-C24:0) + mannose-1D-myo-Inositol 1-phosphate
